# ATP-binding cassette sub-family A member 7 (gene ABCA7, UniProt Q8IZY2, HMDBP10979, locus 19p13.3); also called ABCA-SSN, Autoantigen SS-N, Macrophage ABC transporter

Organism: Homo sapiens
EC: 7.6.2.1
Location: Cell membrane; Golgi apparatus membrane; Endosome membrane; Multi-pass membrane protein; Multi-pass membrane protein; Multi-pass membrane protein
General function: Involved in ATP binding
Specific function: Plays a role in phagocytosis by macrophages of apoptotic cells. Binds APOA1 and may function in apolipoprotein-mediated phospholipid efflux from cells. May also mediate cholesterol efflux. May regulate cellular ceramide homeostasis during keratinocytes differentiation
Domains: ABC_tran (PF00005)

## Associated metabolites
Cer(d18:1/23:0); Cer(d18:1/12:0); Cer(d18:1/18:1(9Z)); Cer(d18:1/16:0); Cer(d18:1/18:0); Cer(d18:1/20:0); Cer(d18:1/22:0); Cer(d18:1/24:1(15Z)); Cer(d18:1/26:0); Cer(d18:1/24:0); Cer(d18:1/25:0); Dihydroceramide; Cer(t18:0/16:0); Cer(d18:0/12:0); Cer(d18:0/14:0); Cer(d18:0/16:0); Cer(d18:0/18:0); Cer(d18:0/18:1(11Z)); Cer(d18:0/18:1(9Z)); Cer(d18:0/20:0); Cer(d18:0/22:0); Cer(d18:0/22:1(13Z)); Cer(d18:0/23:0); Cer(d18:0/24:0); Cer(d18:0/24:1(15Z)); Cer(d18:0/25:0); Cer(d18:0/26:0); Cer(d18:0/26:1(17Z)); Cer(d18:1/14:0); Cer(d18:1/18:1(11Z)); Cer(d18:1/22:1(13Z)); 3-O-Sulfogalactosylceramide (d18:1/24:0); Galabiosylceramide (d18:1/9Z-18:1); Galabiosylceramide (d18:1/16:0); Galabiosylceramide (d18:1/18:0); Galabiosylceramide (d18:1/20:0); Galabiosylceramide (d18:1/22:0); Galabiosylceramide (d18:1/24:1(15Z)); Galabiosylceramide (d18:1/26:1(17Z)); Galabiosylceramide (d18:1/26:0); Galabiosylceramide (d18:1/24:0); Galabiosylceramide (d18:1/25:0); LacCer(d18:1/12:0); LacCer(d18:1/24:1(15Z)); LacCer(d18:1/26:1(17Z)); LacCer(d18:1/26:0); LacCer(d18:1/25:0); Trihexosylceramide (d18:1/12:0); Trihexosylceramide (d18:1/9Z-18:1); Trihexosylceramide (d18:1/16:0); Trihexosylceramide (d18:1/18:0); Trihexosylceramide (d18:1/20:0); Trihexosylceramide (d18:1/22:0); Trihexosylceramide (d18:1/24:1(15Z)); Trihexosylceramide (d18:1/26:1(17Z)); Trihexosylceramide (d18:1/24:0); Trihexosylceramide (d18:1/25:0); Tetrahexosylceramide (d18:1/12:0); Tetrahexosylceramide (d18:1/9Z-18:1); Tetrahexosylceramide (d18:1/16:0); Tetrahexosylceramide (d18:1/18:0); Tetrahexosylceramide (d18:1/20:0); Tetrahexosylceramide (d18:1/22:0); Tetrahexosylceramide (d18:1/24:1(15Z)); Tetrahexosylceramide (d18:1/26:1(17Z)); Tetrahexosylceramide (d18:1/26:0); Tetrahexosylceramide (d18:1/24:0); Tetrahexosylceramide (d18:1/25:0); GlcCer(d18:1/12:0); GlcCer(d18:1/9Z-18:1); GlcCer(d18:1/16:0); GlcCer(d18:1/18:0); GlcCer(d18:1/20:0); GlcCer(d18:1/22:0); GlcCer(d18:1/24:1(15Z)); GlcCer(d18:1/26:1(17Z)); GlcCer(d18:1/26:0); GlcCer(d18:1/24:0); GlcCer(d18:1/25:0); LacCer(d18:1/16:0); Galactosylceramide (d18:1/16:0); Galactosylceramide (d18:1/18:0); Galactosylceramide (d18:1/20:0); Galactosylceramide (d18:1/22:0); Galactosylceramide (d18:1/24:1(15Z)); Galactosylceramide (d18:1/26:1(17Z)); Galactosylceramide (d18:1/18:1(9Z)); LacCer(d18:1/18:0); Lactosyceramide (d18:1/18:1(9Z)); LacCer(d18:1/22:0); LacCer(d18:1/24:0); Inositol-P-ceramide; Mannosyl-diinositol-phosphorylceramide; Mannosyl-inositol-phosphorylceramide; 3-O-Sulfogalactosylceramide (d18:1/12:0); 3-O-Sulfogalactosylceramide (d18:1/14:0); 3-O-Sulfogalactosylceramide (d18:1/16:0); 3-O-Sulfogalactosylceramide (d18:1/18:0); 3-O-Sulfogalactosylceramide (d18:1/20:0); 3-O-Sulfogalactosylceramide (d18:1/22:0); 3-O-Sulfogalactosylceramide (d18:1/18:1(9Z)); 3-O-Sulfogalactosylceramide (d18:1/24:1(15Z)); 3-O-Sulfogalactosylceramide (d18:1/26:1(17Z)); Galactosylceramide (d18:1/12:0); Galactosylceramide (d18:1/14:0)

## Gene Ontology
Function: hydrolase activity, acting on acid anhydrides; hydrolase activity, acting on acid anhydrides, in phosphorus-containing anhydrides; pyrophosphatase activity; nucleoside-triphosphatase activity; atpase activity; binding; nucleotide binding; catalytic activity; hydrolase activity; nucleoside binding; atp binding; adenyl ribonucleotide binding; adenyl nucleotide binding; purine nucleoside binding

## References
PMID 15057824, PMID 12111378, PMID 11095984, PMID 10873640, PMID 11355874, PMID 11435699, PMID 14592415, PMID 12917409, PMID 12925201, PMID 14570867